Pathway figure: Immunological Response to Single Pathogen Challenge with Agents of the Bovine Respiratory Disease Complex: An RNA-Sequence Analysis of the Bronchial Lymph Node Transcriptome
Paper: Immunological Response to Single Pathogen Challenge with Agents of the Bovine Respiratory Disease Complex: An RNA-Sequence Analysis of the Bronchial Lymph Node Transcriptome. Polyana C. Tizioto, et al. PLoS One. 2015;10(6):e0131459. PMC4484807, F6
Automatic matches of the figure's words to Homo sapiens gene names (unchecked): RAC1, TOLLIP, TIRAP, LBP, CD14, TAB2, IRAK4, TRAF6, CD40, CTSK, TLR9, TLR2, FADD, TLR4, MYD88, CD6, PDC, CPO, IRF3

Caption: A. IBR challenged animals. B. M. haemolytica challenged animals. Red stars indicate the differentially expressed genes in each pathway.
